CloHal, Flavin-dependent halogenase (MITE MITE0000419; uniprot Q8GHB4, genpept AAN65237.1)

Organism: Streptomyces roseochromogenus subsp. oscitans DS 12.976
Cluster: clorobiocin (MIBiG BGC0000832)
Cofactors: FAD
Halogenation of the coupled aglycone containing ring A and B in the clorobiocin pathway. Bromine has higher affinity to CloHal but yields less bromobiocin due to lower turnover rate. Iodination and fluorination not possible 

Reaction 1: halogenation. Chlorination of ring B of the aglycone intermediate
  CC(C)=CCc1cc(C(=O)Nc2c(O)c3ccc(O)cc3oc2=O)ccc1O => CC(C)=CCc1cc(C(=O)Nc2c(O)c3ccc(O)c(Cl)c3oc2=O)ccc1O (C-8 chlorination of the aminocoumarin moiety) [intermediate]
  reaction SMARTS: [#6:1]1(-[#8:28]):[#6:6]:[#6:5]:[#6:4]2:[#6:7](-[#8:27]):[#6:8](-[#7:12]-[#6:13](-[#6:15]3:[#6:20]:[#6:19]:[#6:18](-[#8:21]):[#6:17](-[#6:22]-[#6:23]=[#6:24](-[#6:26])-[#6:25]):[#6:16]:3)=[#8:14]):[#6:9](:[#8:11]:[#6:3]:2:[#6:2]:1)=[#8:10]>>[#6:1]1(-[#8:28]):[#6:6]:[#6:5]:[#6:4]2:[#6:7](-[#8:27]):[#6:8](-[#7:12]-[#6:13](-[#6:15]3:[#6:20]:[#6:19]:[#6:18](-[#8:21]):[#6:17](-[#6:22]-[#6:23]=[#6:24](-[#6:25])-[#6:26]):[#6:16]:3)=[#8:14]):[#6:9](:[#8:11]:[#6:3]:2:[#6:2]:1-[Cl])=[#8:10]
  evidence: Heterologous expression, In vitro assay; doi:10.1128/spectrum.00423-24
Reaction 2: halogenation. Bromination of ring B of the aglycone intermediate
  CC(C)=CCc1cc(C(=O)Nc2c(O)c3ccc(O)cc3oc2=O)ccc1O => CC(C)=CCc1cc(C(=O)Nc2c(O)c3ccc(O)c(Br)c3oc2=O)ccc1O (C-8 bromination of the aminocoumarin moiety) [intermediate]
  reaction SMARTS: [#6:1]1(-[#8:28]):[#6:6]:[#6:5]:[#6:4]2:[#6:7](-[#8:27]):[#6:8](-[#7:12]-[#6:13](-[#6:15]3:[#6:20]:[#6:19]:[#6:18](-[#8:21]):[#6:17](-[#6:22]-[#6:23]=[#6:24](-[#6:26])-[#6:25]):[#6:16]:3)=[#8:14]):[#6:9](:[#8:11]:[#6:3]:2:[#6:2]:1)=[#8:10]>>[#6:1]1(-[#8:28]):[#6:6]:[#6:5]:[#6:4]2:[#6:7](-[#8:27]):[#6:8](-[#7:12]-[#6:13](-[#6:15]3:[#6:20]:[#6:19]:[#6:18](-[#8:21]):[#6:17](-[#6:22]-[#6:23]=[#6:24](-[#6:25])-[#6:26]):[#6:16]:3)=[#8:14]):[#6:9](:[#8:11]:[#6:3]:2:[#6:2]:1-Br)=[#8:10]
  evidence: Heterologous expression, In vitro assay; doi:10.1128/spectrum.00423-24

References: doi:10.1128/spectrum.00423-24, doi:10.1016/S1074-5521(03)00051-6